Organism: Homo sapiens

Steps in order:

Step 1: [thyroglobulin]-L-tyrosine + hydrogen peroxide + iodide + H+ → [thyroglobulin]-3-iodotyrosine + 2 H2O
Inputs: hydrogen peroxide + iodide + [thyroglobulin]-L-tyrosine + H+
Outputs: 2 H2O + [thyroglobulin]-3-iodotyrosine
Location: cytosol
Catalyst: TPO [plasma membrane] (EC 1.11.1.8)
Followed by: step 2, step 3

Step 2: [thyroglobulin]-3-iodotyrosine + iodide + hydrogen peroxide + H+ → [thyroglobulin]-3,5-diiodotyrosine + 2 H2O
Inputs: hydrogen peroxide + iodide + H+ + [thyroglobulin]-3-iodotyrosine
Outputs: [thyroglobulin]-3,5-diiodotyrosine + 2 H2O
Location: cytosol
Catalyst: TPO [plasma membrane] (EC 1.11.1.8)
Followed by: step 3, step 5

Step 3: [thyroglobulin]-3-iodotyrosine + [thyroglobulin]-3,5-diiodotyrosine + hydrogen peroxide → [thyroglobulin]-triiodothyronine + [thyroglobulin]-aminoacrylate + 2 H2O
Inputs: hydrogen peroxide + [thyroglobulin]-3,5-diiodotyrosine + [thyroglobulin]-3-iodotyrosine
Outputs: [thyroglobulin]-triiodothyronine + 2 H2O + [thyroglobulin]-aminoacrylate
Location: cytosol
Catalyst: TPO [plasma membrane] (EC 1.11.1.8)
Where:
  [thyroglobulin]-aminoacrylate = Thyroglobulin dehydroalanine
Followed by: step 4

Step 4: [thyroglobulin]-triiodothyronine + H2O → 3,5,3'-triiodo-L-thyronine + [unspecified degradation products]
Inputs: [thyroglobulin]-triiodothyronine + H2O
Outputs: [unspecified degradation products] + 3,5,3'-triiodo-L-thyronine
Location: cytosol
Catalyst: cathepsin D precursor (CTSD) [lysosome]; inhibited by pepstatin A
In this reaction thyroglobulin-triiodothyronines is proteolyzed by proteases including monomer-14810, monomer-14811, monomer-14812 and hs04183-monomer leading to the release of 3,5,3'-triiodo-L-thyronine. Unidentified proteolytic products are also produced (PMID 12782676, 9329373, 1939080).
Where:
  pepstatin A = Pepstatin
References, PMID: 9329373, 1939080

Step 5: 2 [thyroglobulin]-3,5-diiodotyrosine + hydrogen peroxide → [thyroglobulin]-L-thyroxine + [thyroglobulin]-aminoacrylate + 2 H2O
Inputs: hydrogen peroxide + 2 [thyroglobulin]-3,5-diiodotyrosine
Outputs: 2 H2O + [thyroglobulin]-L-thyroxine + [thyroglobulin]-aminoacrylate
Location: cytosol
Catalyst: TPO [plasma membrane] (EC 1.11.1.8)
Followed by: step 6

Step 6: [thyroglobulin]-L-thyroxine + H2O → L-thyroxine + [unspecified degradation products]
Inputs: H2O + [thyroglobulin]-L-thyroxine
Outputs: [unspecified degradation products] + L-thyroxine
Location: cytosol

Participating genes (2): CTSD, TPO

Pathway: thyroid hormone biosynthesis
HumanCyc (Pathway Commons 12) PWY-6241

General Background The thyroid hormones l-thyroxine (T4) and 3,5,3'-triiodo-L-thyronine (T3) are essential for normal metabolism, growth and development. These cpd-387-containing molecules are biosynthesized in the thyroid gland, the function of which is to concentrate environmentally scarce cpd-387 in order to make it available for thyroid hormone biosynthesis. cpd-387 insufficiency in the diet remains a public health problem in some parts of the world (reviewed in (PMID 19196800)). Various human disorders of thyroid metabolism are characterized by hypothyroidism, hyperthyroidism, goiter, and cretinism (a syndrome resulting from hypothyroidism during development (in). These phenotypes have many possible causes including mutations in receptors, transporters, proteins involved in the pathway and its regulation, developmental defects, inflamation, autoimmune reactions, drug side effects, diet, or deficiency of other hormones. Also see pathways pwy-6260 and pwy-6261. The specialized biosynthesis of thyroid hormones in the follicles of the thyroid gland has been described and illustrated in the (PMID 19196800) review. The follicles are lined with a single layer of thyroid epithelial cells (thyrocytes). The lumen of the follicles is filled with a colloid composed mainly of the protein thyroglobulin. Thyroid hormones are derived from tyrosyl resides in this large glycoprotein, by a unique mechanism. cpd-387 is taken up by thyrocytes at the basolateral membrane via the sodium-iodide symporter NIS (TC# 2.A.21.5.1), with energy for the sodium gradient generated by the sodium-potassium ATPase (EC 3.6.3.9) (TC# 3.A.3.1.1). cpd-387 efflux through the apical membrane of the thyrocyte into the follicular lumen is mediated in part by the pendrin anion transporter (Na+-independent) (TC# 2.A.53.2.4). Upon reaching the cell-colloid interface in the follicular lumen, cpd-387 is oxidized and incorporated into tyrosyl residues of thyroglobulin (organification) as described below (reviewed in (PMID 19196800)). Studies suggest that specific tyrosyl residues in thyroglobulin are involved (reviewed in (PMID 10403182)). About This Pathway The organification reaction that incorporates cpd-387 into tyrosyl residues of thyroglobulin is catalyzed by thyroid peroxidase in the presence of hydrogen-peroxide. The generation of hydrogen-peroxide is mediated by the calcium-dependent NADPH dual oxidase type 2 (DUOX2) (EC 1.6.3.1). Thyroid peroxidase-catalyzed cpd-387 incorporation forms thyroglobulin-3-iodotyrosines and thyroglobulin-3-5-diiodotyrosines. This enzyme also catalyzes the coupling of thyroglobulin-3-iodotyrosines and thyroglobulin-3-5-diiodotyrosines to form thyroglobulin-triiodothyronines (T3), or the coupling of two thyroglobulin-3-5-diiodotyrosines residues to form l-thyroxine (T4) (note - click on this reaction in to see the correct stoichiometry) (in (PMID 19196800)). The coupling reaction results in the production of a thyroglobulin-aminoacrylates (thyroglobulin-dehydroalanine) derivative of thyroglobulin after release of the thyroid hormone outer ring from the thyroglobulin polypeptide. This aminoacrylate residue then becomes hydrated to a ser residue (PMID 7021557). Thyroid peroxidase has been identified and characterized as a major autoantigen in autoimmune thyroid disease (PMID 16959834). Release of 3,5,3'-triiodo-L-thyronine or l-thyroxine occurs by initial proteolysis in the lumen to solubilize the colloidal, cross-linked thyroglobulin. Further lumenal proteolysis can liberate l-thyroxine (PMID 12782676). After pinocytosis of the partially degraded thyroglobulin into the thyrocyte, it is further proteolytically digested by lysosomal proteases, liberating 3,5,3'-triiodo-L-thyronine. Proteases involved in these processes include the cathepsins. Studies of cathepsin-deficient mice suggested that monomer-14810, monomer-14811 and monomer-14812 have a role in proteolytic release of 3,5,3'-triiodo-L-thyronine and l-thyroxine from thyroglobulin in vivo. A sequence of proteolytic events leading to thyroglobulin degradation was proposed (PMID 12782676). In vitro studies of purified human thyroid hs04183-monomer degradation of rabbit thyroglobulin identified its cleavage specificities. This enzyme was previously shown to be important in this process (PMID 1939080). Hormone secretion into the bloodstream occurs through the basolateral membrane of the thyrocyte. This secretion step remains uncharacterized. Released mono- and diiodotyrosine molecules remain in the thyrocyte and are deiodinated by iodotyrosine dehalogenase. The released cpd-387 can be exported into the lumen and reused (in (PMID 19196800) and reviewed in (PMID 11396699)). In blood, thyroid hormones are transported in complex with thyroxine-binding globulin, prealbumin and albumin, and are taken up by target cells (in). This biosynthetic pathway is regulated by complex positive and negative regulatory mechanisms involving the hypothalmus-pituitary-thyroid axis and production of hypothalmic thyrotropin releasing hormone, pituitary thyroid stimulating hormone and nuclear thyroid hormone receptors (reviewed in (PMID 19179434)). After biosynthesis, the biological activity of the 3,5,3'-triiodo-L-thyronine or l-thyroxine products of this pathway is mainly regulated in tissues by the selenoenzyme iodothyronine deiodinases, and thyroid hormone transporters (in (PMID 17062880)). See pathways pwy-6260 and pwy-6261. Another type of deiodinase, iodotyrosine deiodinase, catalyzes a reductive deiodination of 3-iodo-L-tyrosine and diiodo-l-tyrosine residues that are also released from thyroglobulin by proteolyis. Its function is to salvage iodide from these molecules. The crystal structure of a soluble domain of this membrane-bound flavoprotein has been solved (PMID 19436071).
References, PMID: 11396699, 19196800, 10403182, 12782676, 16098474